MNXR203834: reaction in the MetaNetX namespace

Reaction: 3-methylimidazol-4-one-5-propanoate + H2O = N-(N-methyl)formimidoyl-L-glutamate
Mass and charge balanced.
Compounds:
- 3-methylimidazol-4-one-5-propanoate (MNXM1412828; chebi:233517), C7H9N2O3, charge -1, SMILES CN1C=NC(CCC(=O)[O-])C1=O
- H2O (WATER; mnx:WATER), H2O, charge 0, SMILES [H]O[H]
- N-(N-methyl)formimidoyl-L-glutamate (MNXM1412829; chebi:233518), C7H11N2O4, charge -1, SMILES C/[NH+]=C/N[C@@H](CCC(=O)[O-])C(=O)[O-]

The same reaction in each source database:
- Rhea 84027: 3-methylimidazol-4-one-5-propanoate + H2O = N-(N-methyl)formimidoyl-L-glutamate
